(S)-allantoin degradation in Escherichia coli (strain 55989 / EAEC)

Class: Nitrogen metabolism

Member: Ureidoglycolate lyase, gene allA (EC55989_0520), UniProt B7L7D2, EC 4.3.2.3
  (S)-ureidoglycolate = urea + glyoxylate [RHEA:11304]
  Cofactors: Ni(2+)
  Evidence for the pathway: by sequence model

Sub-pathway: allantoate from (S)-allantoin
Step 1 of 1: Allantoinase, gene allB (EC55989_0526), UniProt B7L7D8, EC 3.5.2.5
  (S)-allantoin + H2O = allantoate + H(+) [RHEA:17029]
  Cofactors: Zn(2+)
  Evidence for the pathway: by sequence model
